# Tenoxicam (JAN/USAN/INN)
KEGG drug D01767
Also called: Tilcotil (TN)

Properties:
  Formula: C13H11N3O4S2
  Exact mass: 337.0191
  Mol weight: 337.38

Efficacy:
  Anti-inflammatory, COX inhibitor

Targets:
  PTGS2 (COX2)
  PTGS1 (COX1)

Pathways of the targets:
  Arachidonic acid metabolism (hsa00590)

Metabolism:
  Enzyme: CYP2C9

Class:
  Anti-inflammatory
  DG01504  Nonsteroidal anti-inflammatory drug (NSAID)
  DG01910  Anti-inflammatory drug, oxicams
  Metabolizing enzyme substrate
  DG01642  CYP2C9 substrate

Classification:
  Anatomical Therapeutic Chemical (ATC) classification > M MUSCULO-SKELETAL SYSTEM > M01 ANTIINFLAMMATORY AND ANTIRHEUMATIC PRODUCTS > M01A ANTIINFLAMMATORY AND ANTIRHEUMATIC PRODUCTS, NON-STEROIDS > M01AC Oxicams > M01AC02 Tenoxicam
  Drug groups > Anti-inflammatory > DG01504  Nonsteroidal anti-inflammatory drug (NSAID) > DG01910  Anti-inflammatory drug, oxicams
  Drug groups > Metabolizing enzyme substrate > DG01642  CYP2C9 substrate
  Target-based classification of drugs > Enzymes > Oxidoreductases (EC1) > Prostaglandin synthase > PTGS1 (COX1)
  Target-based classification of drugs > Enzymes > Oxidoreductases (EC1) > Prostaglandin synthase > PTGS2 (COX2)
  Drug metabolizing enzymes and transporters [br08309.html] > Drug metabolizing enzymes

Comment:
  Oxicams
  Nonsteroidal anti-inflammatory drug (NSAID)
  ATC code: M01AC02

Cross-references:
  CAS: 59804-37-4
  PubChem: 7848830
  ChEBI: 32192
  LigandBox: D01767
  J-GLOBAL: J18.532I
